IRS1 (Homo sapiens): relations recorded in PANTHER
These relations were computed from reaction records, so a cited paper may support only one of the underlying steps.

IRS1 catalyses a step that precedes the step catalysed by INPP5A; INPPL1 [PMID 1374684, 1381348, 2466336, 2833705, 7543144, 7624799 and 125 more].